Reaction: (2R,3R)-dihydrokaempferol + H(+) + O2 + NADPH = (2R,3R)-dihydroquercetin + NADP(+) + H2O
Mass and charge balanced.
Compounds:
- (2R,3R)-dihydrokaempferol (MNXM1125; chebi:15401), C15H12O6, charge 0, SMILES O=C1C2=C(O)C=C(O)C=C2O[C@H](C2=CC=C(O)C=C2)[C@H]1O
- H(+) (MNXM1; mnx:PROTON), H, charge 1, SMILES [H+]
- O2 (MNXM735438; chebi:15379), O2, charge 0, SMILES O=O
- NADPH (MNXM738702; chebi:57783), C21H26N7O17P3, charge -4, SMILES NC(=O)C1=CN([C@@H]2O[C@H](COP(=O)([O-])OP(=O)([O-])OC[C@H]3O[C@@H](N4C=NC5=C4N=CN=C5N)[C@H](OP(=O)([O-])[O-])[C@@H]3O)[C@@H](O)[C@H]2O)C=CC1
- (2R,3R)-dihydroquercetin (MNXM1370060; chebi:17948), C15H12O7, charge 0, SMILES O=C1C2=C(O)C=C(O)C=C2O[C@H](C2=CC=C(O)C(O)=C2)[C@H]1O
- NADP(+) (MNXM5; chebi:58349), C21H25N7O17P3, charge -3, SMILES NC(=O)C1=CC=C[N+]([C@@H]2O[C@H](COP(=O)([O-])OP(=O)([O-])OC[C@H]3O[C@@H](N4C=NC5=C4N=CN=C5N)[C@H](OP(=O)([O-])[O-])[C@@H]3O)[C@@H](O)[C@H]2O)=C1
- H2O (WATER; mnx:WATER), H2O, charge 0, SMILES [H]O[H]

The same reaction in each source database:
- ModelSEED: NADPH + O2 + H+ + Aromadendrin = H2O + NADP + Taxifolin

Names: flavonoid,NADPH:oxygen oxidoreductase (3'-hydroxylating); R03124; dihydrokaempferol,NADPH:oxygen oxidoreductase (3'-hydroxylating); flavanone,NADPH:oxygen oxidoreductase; RXN-525.r
EC numbers: 1.14.13.21 (Transferred entry: 1.14.14.82); 1.14.13.88 (Transferred entry: 1.14.14.81)
Source identifiers: ModelSEED rxn02239, ModelSEED rxn28307
MetaNetX MNXR148027
